Glyceraldehyde
Rattus norvegicus, Comparative Toxicogenomics Database, MeSH D005985

Glyceraldehyde results in increased secretion of protein:
- Ins1 (PMID 11377826)

Interactions in context:
- [Chloral Hydrate results in decreased activity of ALDH2 protein] which results in increased susceptibility to Glyceraldehyde (PMID 21376711)
- [Disulfiram results in decreased activity of ALDH2 protein] which results in increased susceptibility to Glyceraldehyde (PMID 21376711)
- PLCB1 protein promotes the reaction [Glyceraldehyde results in increased abundance of Inositol Phosphates] (PMID 11377826)
